beta-Alanine metabolism in Chlamydomonas reinhardtii
Subsystem of iRC1080, a genome-scale metabolic model of Chlamydomonas reinhardtii. It holds 8 reactions and 9 genes.

reaction | equation | compartment | EC | gene rule | PMID
S-adenosylmethioninamine:spermidine 3-aminopropyltransferase | 5-Methylthioadenosine + H+ + Spermine C10H30N4 <-> S-Adenosylmethioninamine + Spermidine | chloroplast | 2.5.1.22, 2.5.1.16 | CRv4_Au5_s6_g12425_t1 | -
Spermidine dehydrogenase | H2O + O2 + Spermidine -> 1 3 Diaminopropane C3H12N2 + 4-Aminobutanal + Hydrogen peroxide | chloroplast | - | CRv4_Au5_s1_g1280_t1 | -
Primary-amine oxidase | 1 3 Diaminopropane C3H12N2 + H2O + O2 -> Beta-Aminopropion aldehyde + Hydrogen peroxide + Ammonium | chloroplast | - | CRv4_Au5_s1_g987_t1 | -
3-aminopropanal:NAD+ oxidoreductase | Beta-Aminopropion aldehyde + H2O + Nicotinamide adenine dinucleotide -> Beta-Alanine + 2 H+ + Nicotinamide adenine dinucleotide - reduced | chloroplast | - | CRv4_Au5_s12_g3076_t1 | -
Beta-Alanine dipeptidase | Anserine + H2O -> N pai Methyl L histidine + Beta-Alanine | cytosol | 3.4.13.5, 3.4.13.20 | CRv4_Au5_s12_g3012_t1 | -
Pantoate---beta-alanine ligase | Beta-Alanine + ATP + (R)-Pantoate -> AMP + 2 H+ + (R)-Pantothenate + Diphosphate | cytosol | 6.3.2.1 | CRv4_Au5_s2_g8605_t2 | -
Histidine dipeptidase | L-Carnosine + H2O -> Beta-Alanine + L-Histidine | chloroplast | - | CRv4_Au5_s13_g5199_t1 | -
Propanoyl-CoA:(acceptor) 2,3-oxidoreductase | Flavin adenine dinucleotide oxidized + Propanoyl-CoA <-> Flavin adenine dinucleotide reduced + Propenoyl-CoA | mitochondria | 1.3.8.7 | CRv4_Au5_s11_g2419_t1 or CRv4_Au5_s16_g6569_t1 | -

Genes: CRv4_Au5_s12_g3076_t1, CRv4_Au5_s6_g12425_t1, CRv4_Au5_s12_g3012_t1, CRv4_Au5_s13_g5199_t1, CRv4_Au5_s1_g987_t1, CRv4_Au5_s2_g8605_t2, CRv4_Au5_s11_g2419_t1, CRv4_Au5_s16_g6569_t1, CRv4_Au5_s1_g1280_t1